Automatic matches of the figure's words to Homo sapiens gene names (unchecked): NKILA, NXF1, SRSF7, SRSF1, SRSF3

Caption: SRSF7 regulates gene expression through multiple mechanisms: (1) It facilitates the nucleocytoplasmic export of RNA by directly or indirectly recruiting the NXF1 through binding to mRNA termini or to the CAR-N of the long non-coding RNA NKILA, thereby participating in the TREX complex-TAP pathway or orchestrating the recruitment of the TREX complex, and further engaging in downstream pathways such as IκB phosphorylation suppression; (2) SRSF7 inhibits the polymerase activity of influenza A virus PB2-627E via its RS domain, interacting with FIP1 to activate pPAS, shortening the 3’UTR and enhancing RNA stability/translation efficiency; (3) SRSF7 overexpression exerts a dual regulatory role on transcripts containing PCEs: it not only promotes their production and triggers NMD but can also suppress NMD under specific conditions, enabling the translation of these transcripts via Split-ORFs to produce functional truncated proteins, thereby fine-tuning its own proteostasis. 3’UTR 3’Untranslated Region, ALREF Aly/REF-Dependent Recruitment Complex for Export; CAR-N Cytoplasmic Accumulation Region, FIP1 Factor Interacting with PAP, IKK IκB Kinase, LncRNAs Long non-coding RNAs, SRSF7 Serine/Arginine-rich Splicing Factor 7, NF-kB Nuclear Factor Kappa-light-chain-enhancer of Activated B cells; NMD nonsense-mediated mRNA decay, NXF1 Nuclear RNA Export Factor 1, PCEs Pervasive Cytotoxic Exons, pPAS Polyadenylation Site, RS serine/arginine-rich, Split-ORFs Split Open Reading Frames, TREX Transcription-Export, TAP Tip-associated protein
Paper: Multidimensional regulatory roles and therapeutic applications of SRSF7 in cancer. Yuan Li, et al. Cell Death Discov. 2026;12(NA). PMC12847704, F2
Pathway figure: Non-canonical splicing functions of SRSF7
